Organisms with evidence: Homo sapiens, Arabidopsis thaliana
Source: PlantCyc 17.0

Steps:
1. 2 L-arginine + 3 NADPH + H+ + 4 dioxygen => 2 L-citrulline + 2 nitric oxide + 3 NADP+ + 4 H2O (EC 1.14.13.39)
   enzyme: nitric oxide synthase [Solanum lycopersicum], encoded by NOS. Note: A cDNA clone isolated from Solanum lycopersicum seedling tissues. The cDNA encoded an enzyme with similarity to nitric oxide synthases (NOS). This enzyme was characterized and was shown to inhibit Fe-deficiency-induced root branching. The participation of the generated NO in regulating root branching was also shown [PMID 21511908]. The paper does not cite the genbank accessions.
   follows step 3
2. L-aspartate + L-citrulline + ATP => H+ + L-arginino-succinate + pyrophosphate + AMP (EC 6.3.4.5)
   no enzyme is linked to this step in the database
3. L-arginino-succinate <=> L-arginine + fumarate (EC 4.3.2.1)
   enzyme: argininosuccinate lyase [Arabidopsis thaliana], gene not recorded; evidence: PMID 17651442. Note: The enzymatic activity reversibly converting argininosuccinate to arginine and fumarate, i.e. argininosuccinate lyase (EC 4.3.2.1) has been identified and partially purified from leaves of Arabidopsis thaliana. It has been established that the enzyme is dependent on fumarate and that the forward reaction is favored forming arginine and fumarate.
4. 2 ATP + hydrogen carbonate + ammonium => 2 ADP + phosphate + carbamoyl phosphate + 2 H+ (EC 6.3.4.16)
   no enzyme is linked to this step in the database
5. L-ornithine + carbamoyl phosphate <=> H+ + L-citrulline + phosphate (EC 2.1.3.3)
   enzyme: ornithine carbamoyltransferase [Arabidopsis thaliana], gene not recorded; located in mitochondrion
   enzyme: ornithine carbamoyltransferase [Arabidopsis thaliana], encoded by OTC (AT1G75330); evidence: PMID 10561504. Note: The cDNA encoding for ornithine carbamoyltransferase (OTC) has been identified from a T-DNA-tagged mutant. This mutant is sensitive to ornithine which accumulates due to a partial loss of function of the mutant allele of the OTC gene. The OTC gene overlaps with another, unrelated gene (AUL1), one of the rare cases of gene convergence observed in Arabidopsis thaliana.
   follows step 6
6. H2O + L-arginine <=> urea + L-ornithine (EC 3.5.3.1)
   enzyme: arginase [Arabidopsis thaliana], encoded by ARGAH2 (AT4G08870); located in chloroplast; evidence: PMID 28716421. Note: Arabidopsis genome has two copies of arginase, ARGAH1 and ARGAH2. Co-transformation of ARGAH1 or ARGAH2 with the Arabidopsis arginine decarboxylase ACD2 was able to complement a yeast putrescine mutant. Further more, agmatinase activity at low substrate concentration was detected in ARGAH2 in an in vitro enzyme assay. Both ARGAH2 and ACD2 were shown to locate in the chloroplast. The two genes were co-expressed under stress conditions such as drought, oxidative stress, wounding, and methyl jasmonate treatments.
   enzyme: arginase [Solanum lycopersicum], encoded by ARG1; evidence: PMID 15322128. Note: A cDNA clone was isolated from wound induced or jasmonic acid treated Solanum lycopersicum plants. The cDNA was recombinantly expressed in the mutant plant, purified and functionally characterized. The enzyme catalyzes the conversion of L-arginine to L-ornithine and is inhibited by NG-hydroxy-L-arginine. The gene named LeARG shares higher identity with agmatinase than with arginase of vertebrates and other organisms. LeARG is expressed in all the tissues of the plant and it may be involved in L-arginine homeostasis.
   enzyme: arginase [Solanum lycopersicum], encoded by ARG2; evidence: PMID 15322128. Note: A cDNA clone was isolated from wound induced and jasmonic acid treated Solanum lycopersicum plants. The cDNA encodes an arginase, that is strongly elicited by the MeJA. The enzyme catalyzes the conversion of L-arginine to L-ornithine. They are produced in high levels in reproductive tissues and during immature fruit development. The arginase activity is important for the induction of polyamines that promote fruit development.
   enzyme: arginase [Arabidopsis thaliana], encoded by ARGAH1 (AT4G08900); evidence: PMID 7770544. Note: A Arabidopsis thaliana cDNA clone was recovered by complementation of an arginase deficient yeast mutant. The isolates of the complemented mutant produced urea in the presence of L-arginine, indicating that the ariginase was present. This enzyme catalyzes the conversion of arginine to ornithine and it occurs as a single copy in the Arabidopsis thaliana genome.
   follows step 3
7. L-glutamine + H2O => L-glutamate + ammonia + H+ (EC 3.5.1.38, 3.5.1.2)
   enzyme: glutaminase [Arabidopsis thaliana], encoded by PDX2 (AT5G60540); evidence: PMID 17468224. Note: The protein encoded by the Arabidopsis thaliana gene PDX2 was shown to have glutaminase activity. Mutants defective in this gene are arrested at the globular stage of embryo development.
8. L-glutamate + ATP => γ-L-glutamyl 5-phosphate + ADP (EC 2.7.2.11)
   no enzyme is linked to this step in the database
9. γ-L-glutamyl 5-phosphate + NADPH + H+ => L-glutamate 5-semialdehyde + phosphate + NADP+ (EC 1.2.1.41)
   enzyme: glutamate-5-semialdehyde dehydrogenase [Vigna aconitifolia], encoded by G-5881; inhibited by L-proline (competitive), ADP (competitive); evidence: PMID 1384052, 7657626, 9351242, 15032841. Note: The mothbean delta1-pyrroline-5-carboxylate synthetase (P5CS) has both gamma-glutamyl kinase and glutamic-gamma-semialdehyde dehydrogenase activities. The two enzymatic domains correspond to the ProB and ProA proteins of E. coli. The gamma-glutamyl kinase activity of the mothbean P5CS is 50% inhibited by 6 mM proline. The E.coli gamma-glutamyl kinase (ProB) is 30 times more sensitive to proline feedback regulation, which showed a 50% inhibition at 0.2 mM proline. A point mutation that changed the residue 129 of the mothbean P5CS from alanine to phenylalanine significantly reduced the proline feedback inhibition. There are two P5CS genes in the Arabidopsis genome. Both genes are induced by drought, salt and ABA. The two genes are however differentially regulated at tissue level. The AtP5CS1 gene is expressed in non-dividing mature tissues, whereas, the AtP5CS2 gene is mainly expressed in dividing tissues. There are two P5CS genes in Medicago. Measurement of transcripts level of the two genes under normal and salt-stressed conditions indicated that P5CS1 is the housekeeping isoform and that P5CS2 is a stress-specific isoform.
   enzyme: glutamate-5-semialdehyde dehydrogenase [Arabidopsis thaliana], encoded by P5CS1 (AT2G39800); evidence: PMID 1384052, 7657626, 9351242, 15032841. Note: The mothbean delta1-pyrroline-5-carboxylate synthetase (P5CS) has both gamma-glutamyl kinase and glutamic-gamma-semialdehyde dehydrogenase activities. The two enzymatic domains correspond to the ProB and ProA proteins of Escherichia coli. The gamma-glutamyl kinase activity of the mothbean P5CS is 50% inhibited by 6 mM proline. The E.coli gamma-glutamyl kinase (ProB) is 30 times more sensitive to proline feedback regulation, which showed a 50% inhibition at 0.2 mM proline. A point mutation that changed the residue 129 of the mothbean P5CS from alanine to phenylalanine significantly reduced the proline feedback inhibition. There are two P5CS genes in the Arabidopsis genome. Both genes are induced by drought, salt and ABA. The two genes are however differentially regulated at tissue level. The AtP5CS1 gene is expressed in non-dividing mature tissues, whereas, the AtP5CS2 gene is mainly expressed in dividing tissues. There are two P5CS genes in Medicago. Measurement of transcripts level of the two genes under normal and salt-stressed conditions indicated that P5CS1 is the housekeeping isoform and that P5CS2 is a stress-specific isoform.
10. an electron-transfer quinone + L-proline [in] => an electron-transfer quinol + H+ [in] + (S)-1-pyrroline-5-carboxylate [in] (EC 1.5.5.2)
   enzyme: proline dehydrogenase [Arabidopsis thaliana], encoded by AT3G30775; evidence: PMID 8776899. Note: The gene expression was repressed under dehydrated conditions, whereas induced after the plant was rehydrated.
   enzyme: proline dehydrogenase [Arabidopsis thaliana], encoded by AT5G38710; evidence: PMID 20403182. Note: Arabidopsis has two functional genes encoding proline dehydrogenase - POX1 and POX2. The two proteins have non-redundant, although partially overlapping physiological functions. Proline dehydrogenase 1 appears to be the dominant isoform under most conditions and in most tissues, while proline dehydrogenase 2 is specifically upregulated during salt stress (when POX1 is repressed). proline dehydrogenase 2 is expressed in the vascular tissue and in the abscission zone of petals, sepals, stamina, pistils and siliques. It is Down-regulated by high succrose and up-regulated by L-proline and drought. When expressed in yeast the protein rescued the Pro metabolism defect of a Δput1 mutant strain.
11. H+ + H2O + (S)-1-pyrroline-5-carboxylate <=> L-glutamate 5-semialdehyde (spontaneous)
12. L-glutamate + L-glutamate 5-semialdehyde <=> L-ornithine + 2-oxoglutarate (EC 2.6.1.13)
   no enzyme is linked to this step in the database
   follows step 9

Genes (11): NOS, OTC, ARGAH2, ARG1, ARG2, ARGAH1, PDX2, G-5881, P5CS1, AT3G30775, AT5G38710

This is the pathway superpathway of L-citrulline metabolism

Identifier: PWY-5004
Pathway class: L-citrulline Biosynthesis
Sub-pathways: nitric oxide biosynthesis II (mammals); urea cycle; L-citrulline biosynthesis
Expected taxonomic range: Viridiplantae; Metazoa

Summary:
General Background L-citrulline is a non-standard amino acid that is not normally incorporated into proteins during protein synthesis. The name citrulline was coined in 1930 from Citrullus, the Latin name of the watermelon, from which it was first isolated. Free citrulline is formed mainly by catabolism of amino acids in the small intestine (see L-citrulline biosynthesis), as an intermediate in the conversion of ammonia to urea in the urea cycle, and as a by-product during the production of nitric oxide (see nitric oxide biosynthesis II (mammals)). In addition, citrulline is also formed by modification of arginine residues in proteins (see protein citrullination). About This Pathway Free citrulline metabolism involves three key enzymes: nitric oxide synthase (NOS, EC 1.14.13.39), which catalyzes the production of nitric oxide from arginine, generating citrulline as a by-product, ornithine carbamoyltransferase (OCT, EC 2.1.3.3), which produces citrulline by condensing carbamoyl phosphate and L-ornithine, and argininosuccinate synthase (ASS, EC 6.3.4.5), which converts citrulline into argininosuccinate. The tissue distribution of these enzymes results in three orthogonal metabolic routes for citrulline in mammals, all of which are depicted in this pathway: 1. In the liver, citrulline is locally synthesized by the combined action of arginase 1, ammonia-dependent carbamoyl-phosphate synthase and ornithine carbamoyltransferase, and metabolized by argininosuccinate synthase and argininosuccinate lyase back to arginine. The main purpose of this cycle is the production of urea, and it is described in greater detail in the pathway urea cycle. 2. In most of the tissues producing NO, citrulline is generated from arginine in a single step by NOS, and then recycled back into arginine via argininosuccinate synthase and argininosuccinate lyase. The main purpose of this cycle is the production of NO, and it is described in greater detail in the pathway nitric oxide biosynthesis II (mammals). 3. In the gut citrulline is synthesized from glutamine and other amino acids (such as proline) by the combined action of many enzymes, including glutaminase, kidney isoform, δ-1-pyrroline-5-carboxylate synthase, mitochondrial proline dehydrogenase 1, ornithine aminotransferase and ornithine carbamoyltransferase. Citrulline is then released into the blood, and converted back into arginine in the kidneys by argininosuccinate synthase and argininosuccinate lyase. The main purpose of this pathway is the transport of arginine in the blood, avoiding captation by the liver, and it is described in the pathway L-citrulline biosynthesis. Citrulline has long been administered in the treatment of inherited urea cycle disorders, and recent studies suggest that it may be used to control the production of NO. In plants, citrulline has additional roles. It has been shown that in drought-tolerant wild watermelon leaves citrulline functions both as a compatible solute and ahydroxyl radical scavenger [PMID 11728468, 12102508].
